# yybP-ykoY regulon

Organism: Chloroflexus aggregans DSM 9485
Source: RegPrecise 3
Regulator type: RNA regulatory element
Size: 1 genes in 1 operons
Method: comparative genomics reconstruction; positions are relative to the first gene's start codon

Regulated operons:
Operon ykoY
  Element: AGTTCAAGAGGTTGG... at -199 (score 45.7)
  ykoY (Cagg_2919): Membrane protein TerC, possibly involved in tellurium resistance

Regulator family: RF00080
Regulog: yybP-ykoY - Chloroflexia
